ZC2HC1C (family with sequence similarity 164, member C)
Signalling relations curated in SPIKE. Organism: Homo sapiens.

Interacts with: CALCOCO2 (Y2H) [PMID 16189514, 17145710]; KRT15 (IP) [PMID 16189514]; CCDC85B (Y2H) [PMID 16189514]; KRT20 (IP) [PMID 16189514]